Target: ACTL6A+ACTL6B+ARID1A+ARID1B+ARID2+PBRM1+SMARCA2+SMARCA4+SMARCB1+SMARCC1+SMARCC2+SMARCD1+SMARCD2+SMARCD3+SMARCE1
Organism: Homo sapiens
Identifier: complex of O14497_O94805_O96019_P51531_P51532_Q12824_Q68CP9_Q6STE5_Q86U86_Q8NFD5_Q8TAQ2_Q92922_Q92925_Q969G3_Q96GM5

Regulation collected from pathway and interaction resources:
Binding partners, no direction known: ATM [SPIKE; PMID 19805520]; BRCA1 [SPIKE; PMID 19234488]; FANCA [SPIKE; PMID 11726552]; MYC [SPIKE; PMID 10319872, 19234532]

Intercellular roles and location: intracellular